Candidate Homo sapiens genes, from OCR of the figure and alias matching: PAM, LRIT1, SHCBP1, LYST, CSNK1A1, KRT1, CSNK1A1L, CSNK2A1, CSNK2A2, CSNK2B, CHKA, SLC35A2, UGT1A, UGT1A1, UGT1A2P, UGT1A3, UGT1A4, UGT1A5, UGT1A6, UGT1A7, UGT1A8, UGT1A9, UGT1A10, UGT1A11P, UGT1A12P, UGT1A13P, UGT2A1, UGT2A2, UGT2A3, UGT2B4, UGT2B7, UGT2B10, UGT2B11, UGT2B15, UGT2B17, UGT2B24P, UGT2B25P, UGT2B26P, UGT2B27P, UGT2B28, UGT2B29P, UGT3A1, UGT3A2, UGT8, RAB8A, MAP2K1, ME1, PCDHB16, TNNT1

Caption: Expression analysis of DEGs involved in icariin biosynthesis pathway in E. sagittatum leaves treated with MeJA. (A): Expression of icariin biosynthesis related genes and changes in icariin content. (B) Expression heatmap of UGT differentially expressed genes (DEGs)
Paper: Spraying methyl jasmonate before harvesting can significantly increase the content of icariin in an important leaf medicinal herb, Epimedium sagittatum, by activating the expression of genes involved in flavonoid synthesis pathways. Linlin Yang, et al. BMC Plant Biol. 2024;24(NA). PMC11670378, F5
Pathway figure: Expression analysis of DEGs involved in icariin biosynthesis pathway in E
